A compound

[Properties]
- Formula: C13H10Cl2O2
- Exact mass: 268.0058
- Mol weight: 269.12

[Classification]
- Pesticides > Pesticides > Fungicides > Organochlorine fungicides
- Anatomical Therapeutic Chemical (ATC) classification > P ANTIPARASITIC PRODUCTS, INSECTICIDES AND REPELLENTS > P02 ANTHELMINTICS > P02D ANTICESTODALS > P02DX Other anticestodals > P02DX02 this compound

Name of this compound: Dichlorophen
KEGG compound C14292
Also called: 2,2'-Methylenebis(4-chlorophenol)

[Comment]
- ATC code: P02DX02

[Cross-references]
- CAS: 97-23-4
- PubChem: 17395292
- ChEBI: 34689
- PDB-CCD: JAL[PDBj]
- NIKKAJI: J4.946H
